Reaction: ergothioneine (thione form) (MNXM1092957) = hercynine (MNXM2541)
Not balanced or not checked.
Compounds:
- ergothioneine (thione form) (MNXM1092957; chebi:82707), C9H15N3O2S, charge 0, SMILES C[N+](C)(C)[C@@H](CC1=CNC(=S)N1)C(=O)[O-]
- hercynine (MNXM2541; chebi:15781), C9H15N3O2, charge 0, SMILES C[N+](C)(C)[C@@H](CC1=CNC=N1)C(=O)[O-]

The same reaction in each source database:
- KEGG: Ergothioneine <=> Hercynine
- ModelSEED: Ergothioneine = Hercynine

Names: R04878

Source identifiers: KEGG R04878, ModelSEED rxn06807
MetaNetX MNXR151852
